Curated chemical-gene interactions, Comparative Toxicogenomics Database
Organism: Homo sapiens

The compound results in increased expression of mRNA:
- ASAH1, ASNS, DEPP1, FABP1, FNDC4, GDPD3, INHBE, NUPR1, SERPINA3, WIPI1 (PMID 15342952)
- HPN, LSS, NR0B2, SLC2A3 (PMID 17175557)
- FOS (PMID 12730611)

The compound results in decreased expression of mRNA:
- AP1S1, FNDC4, TAGLN (PMID 17175557)
- SLC2A3 (PMID 15342952)

The compound results in increased activity of protein:
- CASP3, CASP7 (PMID 22700542)

The compound results in decreased activity of protein:
- HCN4 (PMID 19498275)
- KCNH2 (PMID 24052561)

Interactions in context:
- Palmitic Acid promotes the reaction [the compound results in increased activity of CASP3 protein] (PMID 22700542)
- Palmitic Acid promotes the reaction [the compound results in increased activity of CASP7 protein] (PMID 22700542)
- the compound binds to and results in decreased activity of KCNH2 protein (PMID 15272206)
- SCN5A mutant form affects the susceptibility to the compound (PMID 12687841)
- the compound inhibits the reaction [SLC22A1 protein results in increased uptake of 1-Methyl-4-phenylpyridinium] (PMID 21641380)
- the compound inhibits the reaction [SLC22A3 protein results in increased uptake of 1-Methyl-4-phenylpyridinium] (PMID 21641380)
- the compound inhibits the reaction [SLC22A4 protein results in increased uptake of Tetraethylammonium] (PMID 21641380)

Effects on cell and tissue processes:
- the compound results in decreased cardiac muscle cell contraction, in Induced Pluripotent Stem Cells, Myocytes, Cardiac (PMID 25538221)
- the compound results in decreased heart contraction, in Myocytes, Cardiac (PMID 32446838)
- the compound results in increased regulation of blood pressure, in Cardiovascular System (PMID 3105568)
- the compound affects regulation of cardiac muscle cell contraction, in Pluripotent Stem Cells, Myocytes, Cardiac (PMID 25237062)
- the compound affects regulation of cytosolic calcium ion concentration, in Myocytes, Cardiac, Stem Cells (PMID 28717111)
- the compound results in increased regulation of heart rate, in Heart (PMID 3105568)

Compound: Flecainide (MeSH D005424)
